Organism: Homo sapiens

Regulation collected from pathway and interaction resources:
1. AR (Androgen receptor) regulates transcription of [this gene product] [HTRIdb; PMID 20610535]

Intercellular roles and location: ecm, intracellular

Target: TTLL1
Identifier: O95922
Protein name: Polyglutamylase complex subunit TTLL1